MNXR102930: Phospholipid: diacylglycerol acyltransferase (18:1(11Z))

Reaction: 1,2-Diacyl-sn-glycerol (1,2-di-(11Z)-octadecenoyl, 18:1(11Z)/18:1(11Z)) (MNXM145577) + 1-hexadecanoyl,2-(11Z)-octadecenoyl-sn-glycerol 3-phosphate (MNXM145834) = TG(18:1(11Z)/18:1(11Z)/18:1(11Z)) (MNXM146241) + 1-hexadecanoyl-sn-glycero-3-phosphate (MNXM732965)
Not balanced or not checked.
Compounds:
- 1,2-Diacyl-sn-glycerol (1,2-di-(11Z)-octadecenoyl, 18:1(11Z)/18:1(11Z)) (MNXM145577; biggM:12dgr18111Z18111Z)
- 1-hexadecanoyl,2-(11Z)-octadecenoyl-sn-glycerol 3-phosphate (MNXM145834; biggM:pa16018111Z)
- TG(18:1(11Z)/18:1(11Z)/18:1(11Z)) (MNXM146241; chebi:171447), C57H104O6, charge 0, SMILES CCCCCC/C=C\CCCCCCCCCC(=O)OCC(COC(=O)CCCCCCCCC/C=C\CCCCCC)OC(=O)CCCCCCCCC/C=C\CCCCCC
- 1-hexadecanoyl-sn-glycero-3-phosphate (MNXM732965; chebi:57518), C19H37O7P, charge -2, SMILES CCCCCCCCCCCCCCCC(=O)OC[C@@H](O)COP(=O)([O-])[O-]

The same reaction in each source database:
- BiGG PLDAGAT18111Z18111Z18111Z1 (Phospholipid: diacylglycerol acyltransferase (18:1(11Z))): 1-hexadecanoyl-sn-glycerol 3-phosphate + Triacylglycerol (18:1(11Z)/18:1(11Z)/18:1(11Z)) = 1,2-Diacyl-sn-glycerol (1,2-di-(11Z)-octadecenoyl, 18:1(11Z)/18:1(11Z)) + 1-hexadecanoyl,2-(11Z)-octadecenoyl-sn-glycerol 3-phosphate
